Regulon: MleR regulon
Organism: Lactobacillus sakei subsp. sakei 23K
Source: RegPrecise 3
Regulator type: Transcription factor
Regulation mode: activator
Size: 3 genes in 2 operons
Method: comparative genomics reconstruction; positions are relative to the first gene's start codon
Biological process: Malate utilization
Effector: L-malate
Regulator family: LysR
Regulator locus tag: LSA0440
Regulog: MleR - Lactobacillaceae

Regulated operons:
- mleR. Site: GATAAAATAGATTTATA at -51 (score 5.3). Genes: mleR (LSA0440): Malate utilization transcrtional regulator MleR, LysR family.
- mleS-mleP. Site: TATAAATCTATTTTATC at -97 (score 5.3). Genes: mleS (LSA0441): Malolactic enzyme; mleP (LSA0442): L-malate permease.
